Reaction: deltamethrin + O2 + NADPH = Hydroxydeltamethrin + NADP(+) + H2O
Not balanced or not checked.
Compounds:
- deltamethrin (MNXM1104553; chebi:4388), C22H19Br2NO3, charge 0, SMILES CC1(C)[C@H](C(=O)O[C@H](C#N)C2=CC(OC3=CC=CC=C3)=CC=C2)[C@@H]1C=C(Br)Br
- O2 (MNXM735438; chebi:15379), O2, charge 0, SMILES O=O
- NADPH (MNXM738702; chebi:57783), C21H26N7O17P3, charge -4, SMILES NC(=O)C1=CN([C@@H]2O[C@H](COP(=O)([O-])OP(=O)([O-])OC[C@H]3O[C@@H](N4C=NC5=C4N=CN=C5N)[C@H](OP(=O)([O-])[O-])[C@@H]3O)[C@@H](O)[C@H]2O)C=CC1
- Hydroxydeltamethrin (MNXM167953; sabiorkM:26463)
- NADP(+) (MNXM5; chebi:58349), C21H25N7O17P3, charge -3, SMILES NC(=O)C1=CC=C[N+]([C@@H]2O[C@H](COP(=O)([O-])OP(=O)([O-])OC[C@H]3O[C@@H](N4C=NC5=C4N=CN=C5N)[C@H](OP(=O)([O-])[O-])[C@@H]3O)[C@@H](O)[C@H]2O)=C1
- H2O (WATER; mnx:WATER), H2O, charge 0, SMILES [H]O[H]

The same reaction in each source database:
- SABIO-RK: H+ + NADPH + O2 + Deltamethrin = H2O + NADP+ + Hydroxydeltamethrin

Names: unspecific monooxygenase
EC numbers: 1.14.14.1 (unspecific monooxygenase)
Source identifiers: SABIO-RK 11374
MetaNetX MNXR130454
